# Transferred to 7.5.2.3
EC 3.6.3.42
Class: Hydrolases > Acting on acid anhydrides > Acting on acid anhydrides to catalyse transmembrane movement of substances

Comment:
- Transferred entry: beta-glucan-transporting ATPase. Now EC 7.5.2.3, beta-glucan-transporting ATPase

History:
- EC 3.6.3.42 created 2000, deleted 2018
